One subsystem of iJN746, a genome-scale metabolic model of Pseudomonas putida KT2440: 11 reactions and 9 genes.

1. GTP cyclohydrolase I, EC 3.5.4.16
   GTP + H2O -> 2-Amino-4-hydroxy-6-(erythro-1,2,3-trihydroxypropyl)dihydropteridine triphosphate + Formate + H+  (cytosol)
   Genes: folE or folE

2. Dihydroneopterin triphosphate pyrophosphatase, EC 3.6.1.67
   2-Amino-4-hydroxy-6-(erythro-1,2,3-trihydroxypropyl)dihydropteridine triphosphate + H2O -> Dihydroneopterin monophosphate + H+ + Diphosphate  (cytosol)
   Genes: cadA-2 or PP_4261

3. Dihydroneopterin monophosphate dephosphorylase, EC 3.6.1.-
   Dihydroneopterin monophosphate + H2O -> Dihydroneopterin + Phosphate  (cytosol)
   Genes: PP_4261 or cadA-2

4. Dihydroneopterin aldolase
   Dihydroneopterin -> 2 Amino 4 hydroxy 6 hydroxymethyl 7 8 dihydropteridine + Glycolaldehyde + H+  (cytosol)
   Genes: folB

5. Dihydropteroate synthase
   2 Amino 4 hydroxy 6 hydroxymethyl 7 8 dihydropteridine + 4-Aminobenzoate -> Dihydropteroate + H2O  (cytosol)
   Genes: folP

6. Dihydrofolate synthase, EC 6.3.2.12, 6.3.2.17
   ATP + Dihydropteroate + L-Glutamate -> ADP + 7,8-Dihydrofolate + H+ + Phosphate  (cytosol)
   Genes: folC

7. 2-amino-4-hydroxy-6-hydroxymethyldihydropteridine diphosphokinase
   2 Amino 4 hydroxy 6 hydroxymethyl 7 8 dihydropteridine + ATP -> 2 Amino 4 hydroxy 6 hydroxymethyl 7 8 dihydropteridine diphosphate + AMP + H+  (cytosol)
   Genes: folK-2

8. Dihydropteroate synthase, EC 2.5.1.15
   2 Amino 4 hydroxy 6 hydroxymethyl 7 8 dihydropteridine diphosphate + 4-Aminobenzoate -> Dihydropteroate + Diphosphate  (cytosol)
   Genes: folP

9. Glycolaldehyde dehydrogenase, EC 1.2.1.21
   Glycolaldehyde + H2O + NAD+ -> Glycolate + 2 H+ + NADH  (cytosol)

10. PABB, EC 2.6.1.85
   Chorismate + Ammonium -> 4-amino-4-deoxychorismate + H2O  (cytosol)
   Genes: pabB

11. 4-aminobenzoate synthase, EC 4.1.3.38
   4-amino-4-deoxychorismate -> 4-Aminobenzoate + H+ + Pyruvate  (cytosol)
   Genes: pabC

Subsystem: Folate Biosynthesis